L-proline biosynthesis in Actinobacillus pleuropneumoniae serotype 3 (strain JL03)

Class: Amino-acid biosynthesis

Sub-pathway: L-glutamate 5-semialdehyde from L-glutamate
Step 2 of 2: Gamma-glutamyl phosphate reductase, gene proA (APJL_1998), UniProt B0BTX9, EC 1.2.1.41
  L-glutamate 5-semialdehyde + phosphate + NADP(+) = L-glutamyl 5-phosphate + NADPH + H(+) [RHEA:19541]
  Location: Cytoplasm
  Evidence for the pathway: by sequence model
